Possible Homo sapiens genes, matched automatically to the figure's text: TSC2, RHEB, MTOR, EIF4E

Caption: The mammalian target of rapamycin (mTOR) signalling cascade. mTOR is a key regulator of cell growth and protein synthesis, and its activity is influenced by the hamartin-tuberin complex, encoded by the genes tuberous sclerosis complex 1 (TSC1) and TSC2. The absence of hamartin or tuberin results in the constitutive activation of the mTOR pathway, leading to uncontrolled smooth muscle cell growth. 4EBP1 4E binding protein 1; eIF4E Eukaryotic translation initiation factor 4EBP1; PI3K Phosphatidylinositol 3-kinase; PKB Protein kinase B; Rheb Ras homolog enriched in brain; S6K S6 kinase
Paper: Rare lung diseases I – Lymphangioleiomyomatosis. Stephen C Juvet, et al. Can Respir J. 2006 Oct;13(7):375-380. PMC2683291, F4
Pathway figure: Mammalian target of rapamycin (mTOR) signalling cascade
